TEKT4 (tektin 4)
Signalling relations curated in SPIKE. Organism: Homo sapiens.

Interacts with: KRT15 (Y2H) [PMID 16189514, 17145710]; MAGEA4 (Y2H) [PMID 16189514, 17145710]